Schematic of the microbial-assisted G-A detoxification pathway and tolerance in plants
Nonclinical Rhizobacteria Klebsiella
pneumoniae OC54 Degrade Glufosinate Ammonium and Modulate
Resistance in Oryza sativa L. Peter Odongkara, et al. J Agric Food Chem. 2025 Nov 17;74(1). PMC12814523, F8

Schematic of the microbial-assisted G-A detoxification pathway and tolerance in plants. Created by author, inspired by concepts discussed in ref

Automatic matches of the figure's words to Homo sapiens gene names (unchecked): NAGLU, SCN7A, NBAS, PPOX, SEMA6A, MPZ, MPHOSPH6, AFA1
